Text mining of the figure suggests these Homo sapiens genes: AN, MC1R, MITF

Caption: DPN inhibits melanin synthesis by down-regulating the activation of PKA and CREB in α-MSH-stimulated B16F10. DPN, diarylpropionitrile; PKA, protein kinase A; CREB, cAMP-response element-binding protein; MITF, microphthalmia-associated transcription factor; α-MSH, alpha-melanocyte stimulating hormone; TRP, tyrosinase-related protein; MC1R, melanocortin 1 receptor.
Paper: Diarylpropionitrile inhibits melanogenesis via protein kinase A/cAMP-response element-binding protein/microphthalmia-associated transcription factor signaling pathway in α-MSH-stimulated B16F10 melanoma cells. Hyun Jeong Lee, et al. Korean J Physiol Pharmacol. 2022 Mar 1;26(2):113-123. PMC8890945, F6
Pathway figure: Inhibitory effect on melanogenesis via PKA/CREB/MITF axis by DPN
